CAY10505
Type: chemical
Organism: Homo sapiens
Identifier: CID:1204893

Targets:
1. CAY10505 (chemical) down-regulates PIK3CG by chemical inhibition. Other